PPP1R1A (protein phosphatase 1, regulatory (inhibitor) subunit 1A)
Signalling relations curated in SPIKE. Organism: Homo sapiens.

Member of: PP1 (complex); PPP1C-PPP1R (complex)